# Sesartemin
KEGG compound C10884

## Properties
* Formula: C23H26O8
* Exact mass: 430.1628
* Mol weight: 430.45

## Classification
* Phytochemical compounds > Phenylpropanoids > Lignans > Lignans

## Cross-references
* CAS: 77394-27-5
* PubChem: 13067
* KNApSAcK: C00002627
* NIKKAJI: J759.735E
